Text mining of the figure suggests these Homo sapiens genes: HGF, EGF, EGFR, SMO, SMAD2, SMAD3, STAT3, GLI1, LATS1, LATS2, MST1, HMGA2, SNAI1, ZEB1, RHO, CDC42, CDH2, CDH1, SUFU

Caption: Signaling pathways involved in Epithelial-to-Mesenchymal Transition. Crosstalk between multiple signaling pathways increase the expression of EMT transcription factors including SNAI1, SLUG, TWIST, and ZEB leads to loss of epithelial characteristics and gain of mesenchymal characteristics. Wnt/β-catenin pathway induces EMT by interacting with TCF/LEF. Growth factors including Epidermal Growth Factor (EGF), FGF and hepatocyte growth factor (HGF) bind to their respective receptors to activate RAS/ERK signaling, RAS/PI3K signaling, and RAS/RAC signaling. Activation of RAS/RAC pathway subsequently leads to reorganization of cytoskeleton by elevating the expression of RAC and Cdc42. Hippo pathway inhibits YAP/TAZ pathway and EMT, but it will be suppressed when PI3K and F-actin are upregulated by other signaling pathways during EMT. Hedgehog (HH)/GLI and Janus kinase/signal transducer and activator of transcription (JAK/STAT) pathways increase SNAI1 expression and drive the EMT program. TGF-β pathway promotes EMT via either Smad or non-Smad signaling. TGF-β/Smad signaling activates Smad2/3 complex where the complex can interact with transcription factors in the nucleus to drive EMT, activates p38 MAPK pathway and increases the expression of HMGA2 to upregulate N-cadherin. Non-Smad signaling activates PI3K/AKT signaling to induce EMT by suppressing GSK3 and promoting the expression of NF-κB. NCID cleaved by activated Notch pathway will translocate into the nucleus to increase SLUG expression. N-cadherin upregulates the expression of RhoA to strengthen the cell–cell junction and enforce cytoskeleton rearrangement. Abbreviations: IL = Interleukin; LATS = Large Tumor Suppressor; NCID = Notch intracellular cytoplasmic domain; Rho = Ras homolog; PAK = Serine/threonine-protein Kinase; YAP = Yes-associated Protein; MEK = Mitogen-activated Protein Kinase; PTCH = Patched; SMO = Smoothened; SUFU = Suppressor of Fused Homolog; GLI 1 = Glioma-associated oncogene; JAK = Janus kinase; STAT = Signal Transducer and Activator of Transcription; NF-κB = Nuclear Factor Kappa-light-chain-enhancer of Activated B cells; HMGA2 = High mobility group A2; EGF: Epidermal Growth Factor.
Paper: The E-Cadherin and N-Cadherin Switch in Epithelial-to-Mesenchymal Transition: Signaling, Therapeutic Implications, and Challenges. Chin-Yap Loh, et al. Cells. 2019 Oct;8(10):1118. PMC6830116, Figure 4
Pathway figure: Signaling pathways involved in Epithelial-to-Mesenchymal Transition
